Type: metabolite

Targets:
LPA2 receptor (antagonist; pIC50 6.8; PMID 19366702)
LPA3 receptor [LPAR3] (antagonist, selective; pKd 7.3; human; PMID 17092771)
LPA3 receptor [LPAR3] (antagonist; pIC50 6.3; human; PMID 19366702)
LPA4 receptor [LPAR4] (antagonist, selective; pIC50 5.8; human; PMID 19366702)
LPA5 receptor [LPAR5] (agonist, selective; pEC50 7.3; human; PMID 19366702)

Ligand: farnesyl monophosphate